Relations of Homo sapiens MIR194-2 in Comparative Toxicogenomics Database, through Pathway Commons

MIR194-2 is affected by benzo[a]pyrene [PMID 27901495]; benzo[a]pyrene diol epoxide I [PMID 30011042]; chromium(6+) [PMID 35101437]; paracetamol [PMID 29067470]; sodium arsenite [PMID 34032870].